Moco pathway and proposed functions of MoaA and MoaC
Radical breakthroughs in natural product and cofactor biosynthesis. Kenichi Yokoyama. Biochemistry. ;57(4):390-402. PMC5790616, F2

Moco pathway and proposed functions of MoaA and MoaC. (A) Overview of the Moco biosynthetic pathway. The symbols on GTP and cPMP indicate the source of the carbon and nitrogen atoms in cPMP as determined by isotope labeling studies–. (B and C) Previously proposed functions of MoaA and MoaC with a single step mechanism (B) and stepwise mechanism– (C). (D) Our proposal using 3′,8-cH2GTP as the product of MoaA and substrate for MoaC.

Candidate Homo sapiens genes, from OCR of the figure and alias matching: HARS2
